Relations of Homo sapiens L-xylulose in Recon X, through Pathway Commons
The pairs below are inferred automatically from reactions and complexes. Any citations are for those, not for the pair itself.

L-xylulose is produced from 3-dehydro-L-gulonate [PMID 6821187, 14007506]; L-arabinitol [PMID 12359133, 13922173, 15234337]; xylitol [PMID 6821187, 11882650, 13373783].
L-xylulose is used to produce 3-dehydro-L-gulonate [PMID 6821187]; L-arabinitol [PMID 12359133, 13922173, 15234337]; xylitol [PMID 4392213, 6821187, 8722620, 11882650, 13373783, 15103634 and 1 more].
L-xylulose reacts with carbon dioxide [PMID 6821187].